Caption: Electrochemical Alkane Dehydrogenation: (a) Illustration of a Possible Electrocatalytic Dehydrogenation and Partial Fragmentation Pathway for n-Butane on Pt and Pd Electrodes; (b) Schematic of the Gas Diffusion Electrode Structure and the Product Analysis System Used in This Work
Paper: Room-Temperature
Electrocatalytic Dehydrogenation
and Partial Fragmentation of n‑Alkanes. Gong Zhang, et al. J Am Chem Soc. 2025 Sep 22;147(39). PMC12503361, F1
Pathway figure: Room-Temperature Electrocatalytic Dehydrogenation and Partial Fragmentation of n‑Alkanes
